Organism: Homo sapiens
Source: CORUM
Cell line: HeLa cells; HEK293T cells
Purification: coimmunoprecipitation
Reference: PMID 28848044

Subunits (3):
- GRPEL2 (GrpE like 2, mitochondrial): GrpE protein homolog 2, mitochondrial
- GRPEL1 (GrpE like 1, mitochondrial): GrpE protein homolog 1, mitochondrial
- HSPA9 (heat shock protein family A (Hsp70) member 9): Stress-70 protein, mitochondrial

Complex: TIM23(motor) subcomplex (GRPEL1, GRPEL2, HSPA9), mitochondrial
Most mitochondrial proteins are nuclearly encoded and are imported into the matrix compartment where they are properly folded. This process is facilitated by the mitochondrial heat shock protein 70 (mtHsp70), a chaperone contributing to mitochondrial protein quality control. Nucleotide exchange factors (NEFs) play a crucial role in exchanging ADP for ATP at mtHsp70's nucleotide-binding domain, thereby modulating mtHsp70's chaperone activity. Two putative NEF orthologs, GrpE-like 1 (GrpEL1) and GrpEL2, are reported that modulate mtHsp70's function in human cells. Both GrpEL1 and GrpEL2 associate with mtHsp70 as a hetero-oligomeric subcomplex and regulate mtHsp70 function. The formation of this subcomplex was critical for conferring stability to the NEFs, helped fine-tune mitochondrial protein quality control, and regulated crucial mtHsp70 functions, such as import of preproteins and biogenesis of Fe-S clusters (PMID:28848044).The TIM23 complex is anchored to the inner mitochondrial membrane (IMM) and exists as a hetero-oligomeric complex, composed of various subunits. It consists of an integral membrane embedded core complex as well as an import motor. The core complex contains three essential subunits named TIM17A/B, TIM23, and TIM50. Additionally, the membrane-embedded part has the two non-essential subunits TIM21 and ROMO1. The import motor, also known as the presequence translocase-associated motor (PAM) complex, drives translocation across the IMM, aided by ATP hydrolysis, and consists of TIM44, mtHSP70, DNAJC15/19, TIM16, and GRPEL1/2 (PMID: 34064758).
Synonyms: mtHsp70-GrpEL1-GrpEL2 complex; HSPA9-GRPEL1-GRPEL2 complex
Functions: PAM complex, Tim23 associated import motor; mitochondrion; protein targeting to mitochondrion; mitochondrial transport; protein import into mitochondrial matrix; heat shock protein binding
